MGAT4A: pathway-derived functional interactions
Reactome functional interaction network. Organism: Homo sapiens.

- MGAT4A acts on and is acted on by [activation, catalysis, same complex, shared input] FAM20C.
- MGAT4A is acted on by [activation] FAM20A.
- MGAT4A is functionally linked, without direction, to [same reaction] FUT8, MGAT5.